UMP/CMP kinase
Rhea reaction RHEA:11600 (part 1 of 2)

Enzyme classification: EC 2.7.4.14, UMP/CMP kinase; EC 2.7.4.25, (d)CMP kinase
Equation: CMP + ATP = CDP + ADP
Left side:
- CMP [cytidine 5'-monophosphate(2−)]: CHEBI:60377; formula C9H12N3O8P, charge -2; SMILES Nc1ccn([C@@H]2O[C@H](COP(=O)([O-])[O-])[C@@H](O)[C@H]2O)c(=O)n1
- ATP [ATP(4−)]: CHEBI:30616; formula C10H12N5O13P3, charge -4; SMILES Nc1ncnc2c1ncn2[C@@H]1O[C@H](COP(=O)([O-])OP(=O)([O-])OP(=O)([O-])[O-])[C@@H](O)[C@H]1O
Right side:
- CDP [CDP(3−)]: CHEBI:58069; formula C9H12N3O11P2, charge -3; SMILES Nc1ccn([C@@H]2O[C@H](COP(=O)([O-])OP(=O)([O-])[O-])[C@@H](O)[C@H]2O)c(=O)n1
- ADP [ADP(3−)]: CHEBI:456216; formula C10H12N5O10P2, charge -3; SMILES Nc1ncnc2c1ncn2[C@@H]1O[C@H](COP(=O)([O-])OP(=O)([O-])[O-])[C@@H](O)[C@H]1O
Reaction SMILES (left to right): NC1=NC(=O)N([C@@H]2O[C@H](COP(=O)([O-])[O-])[C@@H](O)[C@H]2O)C=C1.NC1=NC=NC2=C1N=CN2[C@@H]1O[C@H](COP(=O)([O-])OP(=O)([O-])OP(=O)([O-])[O-])[C@@H](O)[C@H]1O>>NC1=NC(=O)N([C@@H]2O[C@H](COP(=O)([O-])OP(=O)([O-])[O-])[C@@H](O)[C@H]2O)C=C1.NC1=NC=NC2=C1N=CN2[C@@H]1O[C@H](COP(=O)([O-])OP(=O)([O-])[O-])[C@@H](O)[C@H]1O
Status: approved, chemically balanced.
Gene Ontology function: GO:0036430 CMP kinase activity
Cross-references: EcoCyc RXN-11832; MetaCyc RXN-11832; KEGG R00512
Specific form of: a ribonucleoside 5'-phosphate + ATP = a ribonucleoside 5'-diphosphate + ADP (RHEA:24036)

Enzymes curated in Swiss-Prot (596 proteins, 578 organisms):
- Arabidopsis thaliana (Mouse-ear cress): UMK3, UMP-CMP kinase 3 (O04905; experimental; PMID:9576794); UMK2, Probable UMP-CMP kinase 2 (Q6NMK6; by sequence model); UMK1, Probable UMP-CMP kinase 1 (Q8VY84; by sequence model)
- Caenorhabditis elegans: C29F7.3, UMP-CMP kinase 1 (O17622; experimental; PMID:19645718); F40F8.1, UMP-CMP kinase 2 (Q20230; experimental; PMID:19645718)
- Dictyostelium discoideum (Social amoeba): pyrK, UMP-CMP kinase (P20425; experimental; PMID:2156849)
- Escherichia coli (strain K12): cmk, Cytidylate kinase (P0A6I0; experimental; PMID:7836281, PMID:9126287)
- Homo sapiens (Human): AK4, Adenylate kinase 4, mitochondrial (P27144; experimental; PMID:19766732); CMPK1, UMP-CMP kinase (P30085; by sequence model); CMPK2, UMP-CMP kinase 2, mitochondrial (Q5EBM0; experimental; PMID:23416111); AK9, Adenylate kinase 9 (Q5TCS8; experimental; PMID:23416111)
- Mycobacterium tuberculosis (strain ATCC 25618 / H37Rv): cmk, Cytidylate kinase (P9WPA9; experimental; PMID:19181797)
- Acaryochloris marina (strain MBIC 11017): panC/cmk, Bifunctional pantoate ligase/cytidylate kinase (B0C6S1; by sequence model)
- Acholeplasma laidlawii (strain PG-8A): cmk, Cytidylate kinase (A9NGK9; by sequence model)
- Acidiphilium cryptum (strain JF-5): cmk, Cytidylate kinase (A5FUH7; by sequence model)
- Acinetobacter baumannii (strain AB0057): cmk, Cytidylate kinase (B7I530; by sequence model)
- Acinetobacter baumannii (strain AB307-0294): cmk, Cytidylate kinase (B7H3L0; by sequence model)
- Acinetobacter baumannii (strain ACICU): cmk, Cytidylate kinase (B2HZE4; by sequence model)
- Acinetobacter baumannii (strain ATCC 17978 / DSM 105126 / CIP 53.77 / LMG 1025 / NCDC KC755 / 5377): cmk, Cytidylate kinase (A3M504; by sequence model)
- Acinetobacter baumannii (strain AYE): cmk, Cytidylate kinase (B0VD21; by sequence model)
- Acinetobacter baumannii (strain SDF): cmk, Cytidylate kinase (B0VN00; by sequence model)
- Acinetobacter baylyi (strain ATCC 33305 / BD413 / ADP1): cmk, Cytidylate kinase (Q6F9Y6; by sequence model)
- Actinobacillus succinogenes (strain ATCC 55618 / DSM 22257 / CCUG 43843 / 130Z): cmk, Cytidylate kinase (A6VPL0; by sequence model)
- Aeromonas hydrophila subsp. hydrophila (strain ATCC 7966 / DSM 30187 / BCRC 13018 / CCUG 14551 / JCM 1027 / KCTC 2358 / NCIMB 9240 / NCTC 8049): cmk, Cytidylate kinase (A0KJ92; by sequence model)
- Aeromonas salmonicida (strain A449): cmk, Cytidylate kinase (A4SLS4; by sequence model)
- Aeropyrum pernix (strain ATCC 700893 / DSM 11879 / JCM 9820 / NBRC 100138 / K1): cmk, Cytidylate kinase (Q9YDD5)
- Afipia carboxidovorans (strain ATCC 49405 / DSM 1227 / KCTC 32145 / OM5) (Oligotropha carboxidovorans): cmk, Cytidylate kinase (B6JCN5; by sequence model)
- Agrobacterium fabrum (strain C58 / ATCC 33970) (Agrobacterium tumefaciens (strain C58)): cmk, Cytidylate kinase (Q8U8I9; by sequence model)
- Aliivibrio fischeri (strain ATCC 700601 / ES114) (Vibrio fischeri): cmk, Cytidylate kinase (Q5E3Z1; by sequence model)
- Aliivibrio fischeri (strain MJ11) (Vibrio fischeri): cmk, Cytidylate kinase (B5FG59; by sequence model)
- Aliivibrio salmonicida (strain LFI1238) (Vibrio salmonicida (strain LFI1238)): cmk, Cytidylate kinase (B6EIX9; by sequence model)
- Alkaliphilus metalliredigens (strain QYMF): cmk, Cytidylate kinase (A6TRG1; by sequence model)
- Alkaliphilus oremlandii (strain OhILAs) (Clostridium oremlandii (strain OhILAs)): cmk, Cytidylate kinase (A8MFE4; by sequence model)
- Anoxybacillus flavithermus (strain DSM 21510 / WK1): cmk, Cytidylate kinase (B7GHN1; by sequence model)
- Aquifex aeolicus (strain VF5): cmk, Cytidylate kinase (O67907; by sequence model)
- Archaeoglobus fulgidus (strain ATCC 49558 / DSM 4304 / JCM 9628 / NBRC 100126 / VC-16): cmk, Cytidylate kinase (O28379)
- Aster yellows witches'-broom phytoplasma (strain AYWB): cmk, Cytidylate kinase (Q2NIZ4; by sequence model)
- Azorhizobium caulinodans (strain ATCC 43989 / DSM 5975 / JCM 20966 / LMG 6465 / NBRC 14845 / NCIMB 13405 / ORS 571): cmk, Cytidylate kinase (A8IKN6; by sequence model)
- Azotobacter vinelandii (strain DJ / ATCC BAA-1303): cmk, Cytidylate kinase (C1DRR3; by sequence model)
- Bacillus anthracis: cmk, Cytidylate kinase (Q81SX6; by sequence model)
- Bacillus anthracis (strain A0248): cmk, Cytidylate kinase (C3P584; by sequence model)
- Bacillus anthracis (strain CDC 684 / NRRL 3495): cmk, Cytidylate kinase (C3L9G1; by sequence model)
- Bacillus cereus (strain 03BB102): cmk, Cytidylate kinase (C1EMZ4; by sequence model)
- Bacillus cereus (strain AH187): cmk, Cytidylate kinase (B7HL06; by sequence model)
- Bacillus cereus (strain AH820): cmk, Cytidylate kinase (B7JGY2; by sequence model)
- Bacillus cereus (strain ATCC 10987 / NRS 248): cmk, Cytidylate kinase (O05386; by sequence model)
- Bacillus cereus (strain ATCC 14579 / DSM 31 / CCUG 7414 / JCM 2152 / NBRC 15305 / NCIMB 9373 / NCTC 2599 / NRRL B-3711): cmk, Cytidylate kinase (Q81FS2; by sequence model)
- Bacillus cereus (strain B4264): cmk, Cytidylate kinase (B7HHQ0; by sequence model)
- Bacillus cereus (strain G9842): cmk, Cytidylate kinase (B7IP75; by sequence model)
- Bacillus cereus (strain Q1): cmk, Cytidylate kinase (B9IVL9; by sequence model)
- Bacillus cereus (strain ZK / E33L): cmk, Cytidylate kinase (Q63DN5; by sequence model)
- Bacillus cytotoxicus (strain DSM 22905 / CIP 110041 / 391-98 / NVH 391-98): cmk, Cytidylate kinase (A7GN34; by sequence model)
- Bacillus licheniformis (strain ATCC 14580 / DSM 13 / JCM 2505 / CCUG 7422 / NBRC 12200 / NCIMB 9375 / NCTC 10341 / NRRL NRS-1264 / Gibson 46): cmk, Cytidylate kinase (Q65I08; by sequence model)
- Bacillus mycoides (strain KBAB4) (Bacillus weihenstephanensis): cmk, Cytidylate kinase (A9VMA5; by sequence model)
- Bacillus pumilus (strain SAFR-032): cmk, Cytidylate kinase (A8FEM5; by sequence model)
- Bacillus subtilis (strain 168): cmk, Cytidylate kinase (P38493)
- Bacillus thuringiensis (strain Al Hakam): cmk, Cytidylate kinase (A0RBV2; by sequence model)
- Bacillus thuringiensis subsp. konkukian (strain 97-27): cmk, Cytidylate kinase (Q6HL58; by sequence model)
- Bacillus velezensis (strain DSM 23117 / BGSC 10A6 / LMG 26770 / FZB42) (Bacillus amyloliquefaciens subsp. plantarum): cmk, Cytidylate kinase (A7Z640; by sequence model)
- Bacteroides fragilis (strain ATCC 25285 / DSM 2151 / CCUG 4856 / JCM 11019 / LMG 10263 / NCTC 9343 / Onslow / VPI 2553 / EN-2): cmk, Cytidylate kinase (Q5L9K4; by sequence model)
- Bacteroides fragilis (strain YCH46): cmk, Cytidylate kinase (Q64PU2; by sequence model)
- Bacteroides thetaiotaomicron (strain ATCC 29148 / DSM 2079 / JCM 5827 / CCUG 10774 / NCTC 10582 / VPI-5482 / E50): cmk, Cytidylate kinase (Q8A626; by sequence model)
- Bartonella bacilliformis (strain ATCC 35685 / KC583 / Herrer 020/F12,63): cmk, Cytidylate kinase (A1UU99; by sequence model)
- Bartonella henselae (strain ATCC 49882 / DSM 28221 / CCUG 30454 / Houston 1) (Rochalimaea henselae): cmk, Cytidylate kinase (Q6G546; by sequence model)
- Bartonella quintana (strain Toulouse) (Rochalimaea quintana): cmk, Cytidylate kinase (Q6G0X4; by sequence model)
- Bartonella tribocorum (strain DSM 28219 / CCUG 45778 / CIP 105476 / IBS 506): cmk, Cytidylate kinase (A9ILM1; by sequence model)
- Bdellovibrio bacteriovorus (strain ATCC 15356 / DSM 50701 / NCIMB 9529 / HD100): cmk, Cytidylate kinase (Q6MP09; by sequence model)
- Beijerinckia indica subsp. indica (strain ATCC 9039 / DSM 1715 / NCIMB 8712): cmk, Cytidylate kinase (B2IKW6; by sequence model)
- Blochmanniella floridana: cmk, Cytidylate kinase (Q7VR42; by sequence model)
- Bordetella bronchiseptica (strain ATCC BAA-588 / NCTC 13252 / RB50) (Alcaligenes bronchisepticus): cmk, Cytidylate kinase (Q9RND6; by sequence model)
- Bordetella parapertussis (strain 12822 / ATCC BAA-587 / NCTC 13253): cmk, Cytidylate kinase (Q7W603; by sequence model)
- Bordetella pertussis (strain Tohama I / ATCC BAA-589 / NCTC 13251): cmk, Cytidylate kinase (Q7VZG1; by sequence model)
- Borrelia duttonii (strain Ly): cmk, Cytidylate kinase (B5RLK3; by sequence model)
- Borrelia garinii subsp. bavariensis (strain ATCC BAA-2496 / DSM 23469 / PBi) (Borreliella bavariensis): cmk2, Cytidylate kinase 2 (Q65ZV5; by sequence model); cmk1, Cytidylate kinase 1 (Q662N3; by sequence model)
- Borrelia hermsii (strain HS1 / DAH): cmk, Cytidylate kinase (B2RZJ4; by sequence model)
- Borrelia recurrentis (strain A1): cmk, Cytidylate kinase (B5RQV4; by sequence model)
- Borrelia turicatae (strain 91E135): cmk, Cytidylate kinase (A1QYS8; by sequence model)
- Borreliella afzelii (strain PKo) (Borrelia afzelii): cmk2, Cytidylate kinase 2 (Q0SM32; by sequence model); cmk1, Cytidylate kinase 1 (Q0SP35; by sequence model)
- Borreliella burgdorferi (strain ATCC 35210 / DSM 4680 / CIP 102532 / B31) (Borrelia burgdorferi): cmk1, Cytidylate kinase 1 (O51154; by sequence model); cmk2, Cytidylate kinase 2 (O51759)
- Borreliella burgdorferi (strain ZS7) (Borrelia burgdorferi): cmk, Cytidylate kinase (B7J161; by sequence model)
- Bos taurus (Bovine): AK4, Adenylate kinase 4, mitochondrial (Q0VCP1; by similarity); CMPK1, UMP-CMP kinase (Q2KIW9; by sequence model)
- Bradyrhizobium diazoefficiens (strain JCM 10833 / BCRC 13528 / IAM 13628 / NBRC 14792 / USDA 110): cmk, Cytidylate kinase (Q89WF1; by sequence model)
- Bradyrhizobium sp. (strain ORS 278): cmk, Cytidylate kinase (A4YJJ2; by sequence model)
- Brucella abortus (strain 2308): cmk, Cytidylate kinase (Q2YPN5; by sequence model)
- Brucella abortus (strain S19): cmk, Cytidylate kinase (B2S7T1; by sequence model)
- Brucella abortus biovar 1 (strain 9-941): cmk, Cytidylate kinase (Q57FY7; by sequence model)
- Brucella canis (strain ATCC 23365 / NCTC 10854 / RM-666): cmk, Cytidylate kinase (A9M6N1; by sequence model)
- Brucella melitensis biotype 1 (strain ATCC 23456 / CCUG 17765 / NCTC 10094 / 16M): cmk, Cytidylate kinase (Q8YEG2; by sequence model)
- Brucella melitensis biotype 2 (strain ATCC 23457): cmk, Cytidylate kinase (C0RG91; by sequence model)
- Brucella ovis (strain ATCC 25840 / 63/290 / NCTC 10512): cmk, Cytidylate kinase (A5VMX5; by sequence model)
- Brucella suis (strain ATCC 23445 / NCTC 10510): cmk, Cytidylate kinase (B0CI46; by sequence model)
- Brucella suis biovar 1 (strain 1330): cmk, Cytidylate kinase (Q8G3C3; by sequence model)
- Buchnera aphidicola subsp. Baizongia pistaciae (strain Bp): cmk, Cytidylate kinase (P59580; by sequence model)
- Burkholderia ambifaria (strain ATCC BAA-244 / DSM 16087 / CCUG 44356 / LMG 19182 / AMMD) (Burkholderia cepacia (strain AMMD)): cmk, Cytidylate kinase (Q0BH92; by sequence model)
- Burkholderia ambifaria (strain MC40-6): cmk, Cytidylate kinase (B1YV34; by sequence model)
- Burkholderia cenocepacia (strain ATCC BAA-245 / DSM 16553 / LMG 16656 / NCTC 13227 / J2315 / CF5610) (Burkholderia cepacia (strain J2315)): cmk, Cytidylate kinase (B4EB41; by sequence model)
- Burkholderia cenocepacia (strain HI2424): cmk, Cytidylate kinase (A0K5M2; by sequence model)
- Burkholderia lata (strain ATCC 17760 / DSM 23089 / LMG 22485 / NCIMB 9086 / R18194 / 383): cmk, Cytidylate kinase (Q39IG0; by sequence model)
- Burkholderia mallei (strain ATCC 23344): cmk, Cytidylate kinase (Q62M26; by sequence model)
- Burkholderia mallei (strain NCTC 10229): cmk, Cytidylate kinase (A2S4R9; by sequence model)
- Burkholderia mallei (strain NCTC 10247): cmk, Cytidylate kinase (A3MHN9; by sequence model)
- Burkholderia mallei (strain SAVP1): cmk, Cytidylate kinase (A1V6M2; by sequence model)
- Burkholderia multivorans (strain ATCC 17616 / 249): cmk, Cytidylate kinase (A9ADV5; by sequence model)
- Burkholderia orbicola (strain AU 1054): cmk, Cytidylate kinase (Q1BY27; by sequence model)
- Burkholderia orbicola (strain MC0-3): cmk, Cytidylate kinase (B1JXS0; by sequence model)
- Burkholderia pseudomallei (strain 1106a): cmk, Cytidylate kinase (A3NXX0; by sequence model)
- Burkholderia pseudomallei (strain 668): cmk, Cytidylate kinase (A3NC31; by sequence model)
- Burkholderia pseudomallei (strain K96243): cmk, Cytidylate kinase (Q63S05; by sequence model)
- Burkholderia thailandensis (strain ATCC 700388 / DSM 13276 / CCUG 48851 / CIP 106301 / E264): cmk, Cytidylate kinase (Q2SY25; by sequence model)
- Burkholderia vietnamiensis (strain G4 / LMG 22486) (Burkholderia cepacia (strain R1808)): cmk, Cytidylate kinase (A4JCH5; by sequence model)
- Caldanaerobacter subterraneus subsp. tengcongensis (strain DSM 15242 / JCM 11007 / NBRC 100824 / MB4) (Thermoanaerobacter tengcongensis): cmk, Cytidylate kinase (Q8RA78; by sequence model)
- Caldicellulosiruptor bescii (strain ATCC BAA-1888 / DSM 6725 / KCTC 15123 / Z-1320) (Anaerocellum thermophilum): cmk, Cytidylate kinase (B9MRX1; by sequence model)
- Caldicellulosiruptor saccharolyticus (strain ATCC 43494 / DSM 8903 / Tp8T 6331): cmk, Cytidylate kinase (A4XKN9; by sequence model)
- Carboxydothermus hydrogenoformans (strain ATCC BAA-161 / DSM 6008 / Z-2901): cmk, Cytidylate kinase (Q3AAT8; by sequence model)
- Caulobacter sp. (strain K31): cmk, Cytidylate kinase (B0T271; by sequence model)
- Caulobacter vibrioides (strain ATCC 19089 / CIP 103742 / CB 15) (Caulobacter crescentus): cmk, Cytidylate kinase (Q9A2H3; by sequence model)
- Caulobacter vibrioides (strain NA1000 / CB15N) (Caulobacter crescentus): cmk, Cytidylate kinase (B8H6A7; by sequence model)
- Cereibacter sphaeroides (strain ATCC 17023 / DSM 158 / JCM 6121 / CCUG 31486 / LMG 2827 / NBRC 12203 / NCIMB 8253 / ATH 2.4.1.) (Rhodobacter sphaeroides): cmk, Cytidylate kinase (Q9X4E0; by sequence model)
- Cereibacter sphaeroides (strain KD131 / KCTC 12085) (Rhodobacter sphaeroides): cmk, Cytidylate kinase (B9KU94; by sequence model)
- Chlamydia abortus (strain DSM 27085 / S26/3) (Chlamydophila abortus): cmk, Cytidylate kinase (Q5L6U2; by sequence model)
- Chlamydia caviae (strain ATCC VR-813 / DSM 19441 / 03DC25 / GPIC) (Chlamydophila caviae): cmk, Cytidylate kinase (Q824H2; by sequence model)
- Chlamydia felis (strain Fe/C-56) (Chlamydophila felis): cmk, Cytidylate kinase (Q253D3; by sequence model)
- Chlamydia muridarum (strain MoPn / Nigg): cmk, Cytidylate kinase (Q9PJU0; by sequence model)
- Chlamydia pneumoniae (Chlamydophila pneumoniae): cmk, Cytidylate kinase (Q9Z7Y5; by sequence model)
- Chlamydia trachomatis serovar A (strain ATCC VR-571B / DSM 19440 / HAR-13): cmk, Cytidylate kinase (Q3KLP6; by sequence model)
- Chlamydia trachomatis serovar D (strain ATCC VR-885 / DSM 19411 / UW-3/Cx): cmk, Cytidylate kinase (O84458; by sequence model)
- Chlamydia trachomatis serovar L2 (strain ATCC VR-902B / DSM 19102 / 434/Bu): cmk, Cytidylate kinase (B0B825; by sequence model)
- Chlamydia trachomatis serovar L2b (strain UCH-1/proctitis): cmk, Cytidylate kinase (B0BC90; by sequence model)
- Chlorobaculum tepidum (strain ATCC 49652 / DSM 12025 / NBRC 103806 / TLS) (Chlorobium tepidum): cmk, Cytidylate kinase (Q8KFN6; by sequence model)
- Chloroflexus aggregans (strain MD-66 / DSM 9485): cmk, Cytidylate kinase (B8GA54; by sequence model)
- Chloroherpeton thalassium (strain ATCC 35110 / GB-78): cmk, Cytidylate kinase (B3QSU1; by sequence model)
- Chromobacterium violaceum (strain ATCC 12472 / DSM 30191 / JCM 1249 / CCUG 213 / NBRC 12614 / NCIMB 9131 / NCTC 9757 / MK): cmk, Cytidylate kinase (Q7NTK7; by sequence model)
- Citrifermentans bemidjiense (strain ATCC BAA-1014 / DSM 16622 / JCM 12645 / Bem) (Geobacter bemidjiensis): cmk, Cytidylate kinase (B5E9T0; by sequence model)
- Citrobacter koseri (strain ATCC BAA-895 / CDC 4225-83 / SGSC4696): cmk, Cytidylate kinase (A8AIH4; by sequence model)
- Clostridioides difficile (strain 630) (Peptoclostridium difficile): cmk, Cytidylate kinase (Q187C4; by sequence model)
- Clostridium acetobutylicum (strain ATCC 824 / DSM 792 / JCM 1419 / IAM 19013 / LMG 5710 / NBRC 13948 / NRRL B-527 / VKM B-1787 / 2291 / W): cmk, Cytidylate kinase (Q97I08; by sequence model)
- Clostridium botulinum (strain ATCC 19397 / Type A): cmk, Cytidylate kinase (A7FUL8; by sequence model)
- Clostridium botulinum (strain Hall / ATCC 3502 / NCTC 13319 / Type A): cmk, Cytidylate kinase (A5I2T0; by sequence model)
- Clostridium botulinum (strain Kyoto / Type A2): cmk, Cytidylate kinase (C1FNU7; by sequence model)
- Clostridium botulinum (strain Langeland / NCTC 10281 / Type F): cmk, Cytidylate kinase (A7GE53; by sequence model)
- Clostridium botulinum (strain Loch Maree / Type A3): cmk, Cytidylate kinase (B1KSB1; by sequence model)
- Clostridium botulinum (strain Okra / Type B1): cmk, Cytidylate kinase (B1IM76; by sequence model)
- Clostridium perfringens (strain 13 / Type A): cmk, Cytidylate kinase (Q8XLF7; by sequence model)
- Clostridium perfringens (strain ATCC 13124 / DSM 756 / JCM 1290 / NCIMB 6125 / NCTC 8237 / Type A): cmk, Cytidylate kinase (Q0TRF4; by sequence model)
- Clostridium perfringens (strain SM101 / Type A): cmk, Cytidylate kinase (Q0STT4; by sequence model)
- Clostridium tetani (strain Massachusetts / E88): cmk, Cytidylate kinase (Q895G1; by sequence model)
- Colwellia psychrerythraea (strain 34H / ATCC BAA-681) (Vibrio psychroerythus): cmk, Cytidylate kinase (Q482G4; by sequence model)
- Corynebacterium diphtheriae (strain ATCC 700971 / NCTC 13129 / Biotype gravis): cmk, Cytidylate kinase (Q6NHE2; by sequence model)
- Corynebacterium efficiens (strain DSM 44549 / YS-314 / AJ 12310 / JCM 11189 / NBRC 100395): cmk, Cytidylate kinase (Q8FTK6; by sequence model)
- Corynebacterium glutamicum (strain ATCC 13032 / DSM 20300 / JCM 1318 / BCRC 11384 / CCUG 27702 / LMG 3730 / NBRC 12168 / NCIMB 10025 / NRRL B-2784 / 534): cmk, Cytidylate kinase (Q8NQK7; by sequence model)
- Coxiella burnetii (strain RSA 493 / Nine Mile phase I): cmk, Cytidylate kinase (Q83E10; by sequence model)
- Cupriavidus metallidurans (strain ATCC 43123 / DSM 2839 / NBRC 102507 / CH34) (Ralstonia metallidurans): cmk, Cytidylate kinase (Q1LQG9; by sequence model)
- Cupriavidus necator (strain ATCC 17699 / DSM 428 / KCTC 22496 / NCIMB 10442 / H16 / Stanier 337) (Ralstonia eutropha): cmk, Cytidylate kinase (Q0KDH7; by sequence model)
- Cupriavidus pinatubonensis (strain JMP 134 / LMG 1197) (Cupriavidus necator (strain JMP 134)): cmk, Cytidylate kinase (Q46Y52; by sequence model)
- Cupriavidus taiwanensis (strain DSM 17343 / BCRC 17206 / CCUG 44338 / CIP 107171 / LMG 19424 / R1) (Ralstonia taiwanensis (strain LMG 19424)): cmk, Cytidylate kinase (B3R370; by sequence model)
- Cutibacterium acnes (strain DSM 16379 / KPA171202) (Propionibacterium acnes): cmk, Cytidylate kinase (Q6A8F7; by sequence model)
- Cytophaga hutchinsonii (strain ATCC 33406 / DSM 1761 / CIP 103989 / NBRC 15051 / NCIMB 9469 / D465): cmk, Cytidylate kinase (Q11YY6; by sequence model)
- Danio rerio (Zebrafish) (Brachydanio rerio): cmpk, UMP-CMP kinase (Q7ZWE9; by sequence model)
- Deinococcus deserti (strain DSM 17065 / CIP 109153 / LMG 22923 / VCD115): cmk, Cytidylate kinase (C1CZK3; by sequence model)
- Deinococcus geothermalis (strain DSM 11300 / CIP 105573 / AG-3a): cmk, Cytidylate kinase (Q1IW70; by sequence model)
- Deinococcus radiodurans (strain ATCC 13939 / DSM 20539 / JCM 16871 / CCUG 27074 / LMG 4051 / NBRC 15346 / NCIMB 9279 / VKM B-1422 / R1): cmk, Cytidylate kinase (Q9RRE9; by sequence model)
- Desulfitobacterium hafniense (strain DSM 10664 / DCB-2): cmk, Cytidylate kinase (B8G2Q5; by sequence model)
- Desulfitobacterium hafniense (strain Y51): cmk, Cytidylate kinase (Q24V96; by sequence model)
- Desulforamulus reducens (strain ATCC BAA-1160 / DSM 100696 / MI-1) (Desulfotomaculum reducens): cmk, Cytidylate kinase (A4J3N3; by sequence model)
- Desulfurococcus amylolyticus (strain DSM 18924 / JCM 16383 / VKM B-2413 / 1221n) (Desulfurococcus kamchatkensis): cmk, Cytidylate kinase (B8D5U4; by sequence model)
- Dichelobacter nodosus (strain VCS1703A): cmk, Cytidylate kinase (A5EWQ0; by sequence model)
- Dinoroseobacter shibae (strain DSM 16493 / NCIMB 14021 / DFL 12): cmk, Cytidylate kinase (A8LSF1; by sequence model)
- Edwardsiella ictaluri (strain 93-146): cmk, Cytidylate kinase (C5BBS1; by sequence model)
- Encephalitozoon cuniculi (strain GB-M1) (Microsporidian parasite): ECU03_1270, Probable cytidylate kinase (Q8SS83)
- Enterobacter sp. (strain 638): cmk, Cytidylate kinase (A4W8S9; by sequence model)
- Enterococcus faecalis (strain ATCC 700802 / V583): cmk, Cytidylate kinase (Q834T6; by sequence model)
- Enterocytozoon bieneusi (strain H348) (Microsporidian parasite): EBI_26854, Probable cytidylate kinase (B7XIW9)
- Erwinia tasmaniensis (strain DSM 17950 / CFBP 7177 / CIP 109463 / NCPPB 4357 / Et1/99): cmk, Cytidylate kinase (B2VC78; by sequence model)
- Escherichia coli (strain 55989 / EAEC): cmk, Cytidylate kinase (B7LDA2; by sequence model)
- Escherichia coli (strain ATCC 8739 / DSM 1576 / NBRC 3972 / NCIMB 8545 / WDCM 00012 / Crooks): cmk, Cytidylate kinase (B1IW21; by sequence model)
- Escherichia coli (strain K12 / DH10B): cmk, Cytidylate kinase (B1X850; by sequence model)
- Escherichia coli (strain K12 / MC4100 / BW2952): cmk, Cytidylate kinase (C4ZQ36; by sequence model)
- Escherichia coli (strain SE11): cmk, Cytidylate kinase (B6I8Y2; by sequence model)
- Escherichia coli (strain SMS-3-5 / SECEC): cmk, Cytidylate kinase (B1LJV3; by sequence model)
- Escherichia coli (strain UTI89 / UPEC): cmk, Cytidylate kinase (Q1RDU8; by sequence model)
- Escherichia coli O127:H6 (strain E2348/69 / EPEC): cmk, Cytidylate kinase (B7UMZ6; by sequence model)
- Escherichia coli O139:H28 (strain E24377A / ETEC): cmk, Cytidylate kinase (A7ZJZ9; by sequence model)
- Escherichia coli O157:H7: cmk, Cytidylate kinase (P0A6I2)
- Escherichia coli O157:H7 (strain EC4115 / EHEC): cmk, Cytidylate kinase (B5YT44; by sequence model)
- Escherichia coli O17:K52:H18 (strain UMN026 / ExPEC): cmk, Cytidylate kinase (B7NAQ9; by sequence model)
- Escherichia coli O1:K1 / APEC: cmk, Cytidylate kinase (A1A9I7; by sequence model)
- Escherichia coli O45:K1 (strain S88 / ExPEC): cmk, Cytidylate kinase (B7MHL9; by sequence model)
- Escherichia coli O6:H1 (strain CFT073 / ATCC 700928 / UPEC): cmk, Cytidylate kinase (P0A6I1)
- Escherichia coli O6:K15:H31 (strain 536 / UPEC): cmk, Cytidylate kinase (Q0TJE3; by sequence model)
- Escherichia coli O7:K1 (strain IAI39 / ExPEC): cmk, Cytidylate kinase (B7NM64; by sequence model)
- Escherichia coli O8 (strain IAI1): cmk, Cytidylate kinase (B7M839; by sequence model)
- Escherichia coli O81 (strain ED1a): cmk, Cytidylate kinase (B7MS25; by sequence model)
- Escherichia coli O9:H4 (strain HS): cmk, Cytidylate kinase (A7ZYL3; by sequence model)
- Escherichia fergusonii (strain ATCC 35469 / DSM 13698 / CCUG 18766 / IAM 14443 / JCM 21226 / LMG 7866 / NBRC 102419 / NCTC 12128 / CDC 0568-73): cmk, Cytidylate kinase (B7LN72; by sequence model)
- Exiguobacterium artemiae (strain DSM 17290 / CCUG 55495 / CIP 109462 / JCM 13490 / 255-15) (Exiguobacterium sibiricum): cmk, Cytidylate kinase (B1YI33; by sequence model)
- Exiguobacterium sp. (strain ATCC BAA-1283 / AT1b): cmk, Cytidylate kinase (C4L6M0; by sequence model)
- Fervidobacterium nodosum (strain ATCC 35602 / DSM 5306 / Rt17-B1): cmk, Cytidylate kinase (A7HME6; by sequence model)
- Flavobacterium johnsoniae (strain ATCC 17061 / DSM 2064 / JCM 8514 / BCRC 14874 / CCUG 350202 / NBRC 14942 / NCIMB 11054 / UW101) (Cytophaga johnsonae): cmk, Cytidylate kinase (A5FG91; by sequence model)
- Flavobacterium psychrophilum (strain ATCC 49511 / DSM 21280 / CIP 103535 / JIP02/86): cmk, Cytidylate kinase (A6H0A6; by sequence model)
- Fusobacterium nucleatum subsp. nucleatum (strain ATCC 25586 / DSM 15643 / BCRC 10681 / CIP 101130 / JCM 8532 / KCTC 2640 / LMG 13131 / VPI 4355): cmk, Cytidylate kinase (Q8RII8; by sequence model)
- Gallus gallus (Chicken): CMPK, UMP-CMP kinase (Q5ZKE7; by sequence model)
- Geobacillus kaustophilus (strain HTA426): cmk, Cytidylate kinase (Q5KXS4; by sequence model)
- Geobacillus sp. (strain WCH70): cmk, Cytidylate kinase (C5D3G6; by sequence model)
- Geobacillus thermodenitrificans (strain NG80-2): cmk, Cytidylate kinase (A4IQA8; by sequence model)
- Geobacter sp. (strain M21): cmk, Cytidylate kinase (C6E2B2; by sequence model)
- Geobacter sulfurreducens (strain ATCC 51573 / DSM 12127 / PCA): cmk, Cytidylate kinase (Q749Y7; by sequence model)
- Gloeobacter violaceus (strain ATCC 29082 / PCC 7421): panC/cmk, Bifunctional pantoate ligase/cytidylate kinase (Q7NJM6; by sequence model)
- Granulibacter bethesdensis (strain ATCC BAA-1260 / CGDNIH1): cmk, Cytidylate kinase (Q0BQI0; by sequence model)
- Haemophilus ducreyi (strain 35000HP / ATCC 700724): cmk, Cytidylate kinase (Q7VLS0; by sequence model)
- Haemophilus influenzae (strain ATCC 51907 / DSM 11121 / KW20 / Rd): cmk1, Cytidylate kinase 1 (P43892; by sequence model); cmk2, Cytidylate kinase 2 (P43893; by sequence model)
- Halalkalibacterium halodurans (strain ATCC BAA-125 / DSM 18197 / FERM 7344 / JCM 9153 / C-125) (Bacillus halodurans): cmk, Cytidylate kinase (Q9RC80; by sequence model)
- Haloarcula marismortui (strain ATCC 43049 / DSM 3752 / JCM 8966 / VKM B-1809) (Halobacterium marismortui): cmk, Cytidylate kinase (Q5UXH0; by sequence model)
- Halobacterium salinarum (strain ATCC 29341 / DSM 671 / R1): cmk, Cytidylate kinase (B0R685; by sequence model)
- Halobacterium salinarum (strain ATCC 700922 / JCM 11081 / NRC-1) (Halobacterium halobium): cmk, Cytidylate kinase (Q9HPA5; by sequence model)
- Haloquadratum walsbyi (strain DSM 16790 / HBSQ001): cmk, Cytidylate kinase (Q18GM4; by sequence model)
- Halorubrum lacusprofundi (strain ATCC 49239 / DSM 5036 / JCM 8891 / ACAM 34): cmk, Cytidylate kinase (B9LPV4; by sequence model)
- Herpetosiphon aurantiacus (strain ATCC 23779 / DSM 785 / 114-95): cmk, Cytidylate kinase (A9B5Y6; by sequence model)
- Hydrogenobaculum sp. (strain Y04AAS1): cmk, Cytidylate kinase (B4U600; by sequence model)
- Ignicoccus hospitalis (strain KIN4/I / DSM 18386 / JCM 14125): cmk, Cytidylate kinase (A8AAI6; by sequence model)
- Klebsiella pneumoniae subsp. pneumoniae (strain ATCC 700721 / MGH 78578): cmk, Cytidylate kinase (A6T702; by sequence model)
- Klebsiella variicola (strain 342) (Klebsiella pneumoniae): cmk, Cytidylate kinase (B5XY86; by sequence model)
- Lactiplantibacillus plantarum (strain ATCC BAA-793 / NCIMB 8826 / WCFS1) (Lactobacillus plantarum): cmk, Cytidylate kinase (Q88VZ4; by sequence model)
- Lactobacillus gasseri (strain ATCC 33323 / DSM 20243 / BCRC 14619 / CIP 102991 / JCM 1131 / KCTC 3163 / NCIMB 11718 / NCTC 13722 / AM63): cmk, Cytidylate kinase (Q043U2; by sequence model)
- Lactobacillus johnsonii (strain CNCM I-12250 / La1 / NCC 533): cmk, Cytidylate kinase (Q74JL8; by sequence model)
- Lactococcus lactis subsp. cremoris (strain MG1363): cmk, Cytidylate kinase (A2RJ85; by sequence model)
- Lactococcus lactis subsp. cremoris (strain SK11): cmk, Cytidylate kinase (Q02XH5; by sequence model)
- Lactococcus lactis subsp. lactis (strain IL1403) (Streptococcus lactis): cmk, Cytidylate kinase (Q9CEY1; by sequence model)
- Lawsonia intracellularis (strain PHE/MN1-00): cmk, Cytidylate kinase (Q1MPW3; by sequence model)
- Leifsonia xyli subsp. xyli (strain CTCB07): cmk, Cytidylate kinase (Q6AGF7; by sequence model)
- Leptospira borgpetersenii serovar Hardjo-bovis (strain JB197): cmk, Cytidylate kinase (Q04U41; by sequence model)
- Leptospira borgpetersenii serovar Hardjo-bovis (strain L550): cmk, Cytidylate kinase (Q04ZI4; by sequence model)
- Leptospira interrogans serogroup Icterohaemorrhagiae serovar Lai (strain 56601): cmk, Cytidylate kinase (Q8F6P4; by sequence model)
- Leuconostoc citreum (strain KM20): cmk, Cytidylate kinase (B1MYB3; by sequence model)
- Leuconostoc mesenteroides subsp. mesenteroides (strain ATCC 8293 / DSM 20343 / BCRC 11652 / CCM 1803 / JCM 6124 / NCDO 523 / NBRC 100496 / NCIMB 8023 / NCTC 12954 / NRRL B-1118 / 37Y): cmk, Cytidylate kinase (Q03WN2; by sequence model)
- Ligilactobacillus salivarius (strain UCC118) (Lactobacillus salivarius): cmk, Cytidylate kinase (Q1WTS4; by sequence model)
- Limosilactobacillus fermentum (strain NBRC 3956 / LMG 18251) (Lactobacillus fermentum): cmk, Cytidylate kinase (B2GC33; by sequence model)
- Limosilactobacillus reuteri (strain DSM 20016) (Lactobacillus reuteri): cmk, Cytidylate kinase (A5VJK2; by sequence model)
- Limosilactobacillus reuteri subsp. reuteri (strain JCM 1112) (Lactobacillus reuteri): cmk, Cytidylate kinase (B2G716; by sequence model)
- Listeria innocua serovar 6a (strain ATCC BAA-680 / CLIP 11262): cmk, Cytidylate kinase (Q92A69; by sequence model)
- Listeria monocytogenes serotype 4a (strain HCC23): cmk, Cytidylate kinase (B8DBY7; by sequence model)
- Listeria monocytogenes serotype 4b (strain CLIP80459): cmk, Cytidylate kinase (C1KWN9; by sequence model)
- Listeria monocytogenes serotype 4b (strain F2365): cmk, Cytidylate kinase (Q71Y76; by sequence model)
- Listeria monocytogenes serovar 1/2a (strain ATCC BAA-679 / EGD-e): cmk, Cytidylate kinase (Q8Y5W6; by sequence model)
- Listeria welshimeri serovar 6b (strain ATCC 35897 / DSM 20650 / CCUG 15529 / CIP 8149 / NCTC 11857 / SLCC 5334 / V8): cmk, Cytidylate kinase (A0AK51; by sequence model)
- Lysinibacillus sphaericus (strain C3-41): cmk, Cytidylate kinase (B1HT93; by sequence model)
- Macrococcoides caseolyticum (strain JCSC5402) (Macrococcus caseolyticus): cmk, Cytidylate kinase (B9E6L7; by sequence model)
- Magnetococcus marinus (strain ATCC BAA-1437 / JCM 17883 / MC-1): cmk, Cytidylate kinase (A0L407; by sequence model)
- Mannheimia succiniciproducens (strain KCTC 0769BP / MBEL55E): cmk, Cytidylate kinase (Q65SH6; by sequence model)
- Maridesulfovibrio salexigens (strain ATCC 14822 / DSM 2638 / NCIMB 8403 / VKM B-1763) (Desulfovibrio salexigens): cmk, Cytidylate kinase (C6BVN3; by sequence model)
- Marinomonas sp. (strain MWYL1): cmk, Cytidylate kinase (A6VZ89; by sequence model)
- Mesomycoplasma hyopneumoniae (strain 232) (Mycoplasma hyopneumoniae): cmk, Cytidylate kinase (Q601X7; by sequence model)
- Mesomycoplasma hyopneumoniae (strain 7448) (Mycoplasma hyopneumoniae): cmk, Cytidylate kinase (Q4A8U3; by sequence model)
- Mesomycoplasma hyopneumoniae (strain J / ATCC 25934 / NCTC 10110) (Mycoplasma hyopneumoniae): cmk, Cytidylate kinase (Q4AAR2; by sequence model)
- Mesoplasma florum (strain ATCC 33453 / NBRC 100688 / NCTC 11704 / L1) (Acholeplasma florum): cmk, Cytidylate kinase (Q6F1R8; by sequence model)
- Mesorhizobium japonicum (strain LMG 29417 / CECT 9101 / MAFF 303099) (Mesorhizobium loti (strain MAFF 303099)): cmk, Cytidylate kinase (Q98CC2; by sequence model)
- Methanobrevibacter smithii (strain ATCC 35061 / DSM 861 / OCM 144 / PS): cmk, Cytidylate kinase (A5UL61; by sequence model)
- Methanocaldococcus jannaschii (strain ATCC 43067 / DSM 2661 / JAL-1 / JCM 10045 / NBRC 100440) (Methanococcus jannaschii): cmk, Cytidylate kinase (Q58071)
- Methanocella arvoryzae (strain DSM 22066 / NBRC 105507 / MRE50): cmk, Cytidylate kinase (Q0W1W1; by sequence model)
- Methanococcoides burtonii (strain DSM 6242 / NBRC 107633 / OCM 468 / ACE-M): cmk, Cytidylate kinase (Q12ZS5; by sequence model)
- Methanococcus aeolicus (strain ATCC BAA-1280 / DSM 17508 / OCM 812 / Nankai-3): cmk, Cytidylate kinase (A6UW32; by sequence model)
- Methanococcus maripaludis (strain C5 / ATCC BAA-1333): cmk, Cytidylate kinase (A4FYK1; by sequence model)
- Methanococcus maripaludis (strain C6 / ATCC BAA-1332): cmk, Cytidylate kinase (A9A698; by sequence model)
- Methanococcus maripaludis (strain C7 / ATCC BAA-1331): cmk, Cytidylate kinase (A6VJT1; by sequence model)
- Methanococcus maripaludis (strain DSM 14266 / JCM 13030 / NBRC 101832 / S2 / LL): cmk, Cytidylate kinase (Q6LZK1; by sequence model)
- Methanococcus vannielii (strain ATCC 35089 / DSM 1224 / JCM 13029 / OCM 148 / SB): cmk, Cytidylate kinase (A6USC1; by sequence model)
- Methanocorpusculum labreanum (strain ATCC 43576 / DSM 4855 / Z): cmk, Cytidylate kinase (A2SPM8; by sequence model)
- Methanoculleus marisnigri (strain ATCC 35101 / DSM 1498 / JR1): cmk, Cytidylate kinase (A3CT23; by sequence model)
- Methanopyrus kandleri (strain AV19 / DSM 6324 / JCM 9639 / NBRC 100938): cmk, Cytidylate kinase (Q8TZB3; by sequence model)
- Methanoregula boonei (strain DSM 21154 / JCM 14090 / 6A8): cmk, Cytidylate kinase (A7I5R5; by sequence model)
- Methanosarcina acetivorans (strain ATCC 35395 / DSM 2834 / JCM 12185 / C2A): cmk, Cytidylate kinase (Q8TRR6; by sequence model)
- Methanosarcina barkeri (strain Fusaro / DSM 804): cmk, Cytidylate kinase (Q46GC2; by sequence model)
- Methanosarcina mazei (strain ATCC BAA-159 / DSM 3647 / Goe1 / Go1 / JCM 11833 / OCM 88) (Methanosarcina frisia): cmk, Cytidylate kinase (Q8PV21)
- Methanosphaera stadtmanae (strain ATCC 43021 / DSM 3091 / JCM 11832 / MCB-3): cmk, Cytidylate kinase (Q2NFY4; by sequence model)
- Methanosphaerula palustris (strain ATCC BAA-1556 / DSM 19958 / E1-9c): cmk, Cytidylate kinase (B8GKF9; by sequence model)
- Methanospirillum hungatei JF-1 (strain ATCC 27890 / DSM 864 / NBRC 100397 / JF-1): cmk, Cytidylate kinase (Q2FTU1; by sequence model)
- Methanothermobacter thermautotrophicus (strain ATCC 29096 / DSM 1053 / JCM 10044 / NBRC 100330 / Delta H) (Methanobacterium thermoautotrophicum): cmk, Cytidylate kinase (O26138)
- Methanothrix thermoacetophila (strain DSM 6194 / JCM 14653 / NBRC 101360 / PT) (Methanosaeta thermophila): cmk, Cytidylate kinase (A0B9U5; by sequence model)
- Methylobacterium sp. (strain 4-46): cmk, Cytidylate kinase (B0UC53; by sequence model)
- Methylocella silvestris (strain DSM 15510 / CIP 108128 / LMG 27833 / NCIMB 13906 / BL2): cmk, Cytidylate kinase (B8EN73; by sequence model)
- Methylococcus capsulatus (strain ATCC 33009 / NCIMB 11132 / Bath): cmk, Cytidylate kinase (Q608S6; by sequence model)
- Mus musculus (Mouse): Ak9, Adenylate kinase 9 (G3UYQ4; by similarity); Cmpk2, UMP-CMP kinase 2, mitochondrial (Q3U5Q7); Cmpk1, UMP-CMP kinase (Q9DBP5; by sequence model); Ak4, Adenylate kinase 4, mitochondrial (Q9WUR9; by similarity)
- Mycobacterium avium (strain 104): cmk, Cytidylate kinase (A0QH60; by sequence model)
- Mycobacterium bovis (strain ATCC BAA-935 / AF2122/97): cmk, Cytidylate kinase (P63804; by sequence model)
- Mycobacterium bovis (strain BCG / Pasteur 1173P2): cmk, Cytidylate kinase (A1KJC9; by sequence model)
- Mycobacterium bovis (strain BCG / Tokyo 172 / ATCC 35737 / TMC 1019): cmk, Cytidylate kinase (C1ANY5; by sequence model)
- Mycobacterium leprae (strain Br4923): cmk, Cytidylate kinase (B8ZRI2; by sequence model)
